Complex: Hsp110-Hsc70-Hsp25 complex
Species: Mus musculus
Database: CORUM
Description: Mutational analysis indicate that Hsp25 and Hsp70 can interact with Hsp110 at different sites and that the association of Hsp110 with Hsp25 requires the peptide-binding domain of Hsp110.
Functions: protein stabilization; protein folding
Cell line: Colon-26 cells
Purification: chromatography technologies
Reference: PMID 10631312

Subunits (3):
- Hspa8 (heat shock protein family A (Hsp70) member 8): Heat shock cognate 71 kDa protein
- Hspb1 (heat shock protein family B (small) member 1): Heat shock protein beta-1 
- Hsph1 (heat shock 105kDa/110kDa protein 1): Heat shock protein 105 kDa
